Ortholog: serine/threonine-protein phosphatase 2A regulatory subunit B''
KEGG ortholog K11583
Symbol: PPP2R3

## Pathways
* mRNA surveillance pathway (map03015)
* Sphingolipid signaling pathway (map04071)
* PI3K-Akt signaling pathway (map04151)
* AMPK signaling pathway (map04152)
* Adrenergic signaling in cardiomyocytes (map04261)
* Cornified envelope formation (map04382)
* T cell receptor signaling pathway (map04660)
* Dopaminergic synapse (map04728)
* Human papillomavirus infection (map05165)

## Diseases
* Spermatogenic failure (H01282)

## Functional classification
* KEGG Orthology (KO) > Brite Hierarchies > Protein families: metabolism > Protein phosphatases and associated proteins
* KEGG Orthology (KO) > Brite Hierarchies > Protein families: genetic information processing > Messenger RNA biogenesis
* KEGG Orthology (KO) > Brite Hierarchies > Protein families: genetic information processing > Chromosome and associated proteins
* Protein phosphatases and associated proteins > Protein serine/threonine phosphatases > Phosphoprotein phosphatases (PPPs) > Protein phosphatase-2 (PP2A) > Regulatory subunits
* Messenger RNA biogenesis > Eukaryotic type > mRNA surveillance and transport factors > Surveillance factors > Protein phosphatase 2A
* Chromosome and associated proteins > Eukaryotic type > Centromeric chromatin formation proteins > Other centromeric chromatin formation proteins > PP2A (protein phosphatase 2A)

## Genes in model organisms
* Homo sapiens (human): PPP2R3B, PPP2R3C, PPP2R3A
* Mus musculus (house mouse): Gm2436, Gm2446, Ppp2r3d, Ppp2r3a, Ppp2r3c
* Drosophila melanogaster (fruit fly): CG4733
* Caenorhabditis elegans (nematode): rsa-1, F43B10.1
* Arabidopsis thaliana (thale cress): AT1G03960, AT1G54450, FASS, AT5G28850, AT5G28900, AT5G44090
* Rattus norvegicus (rat): Ppp2r3c, Ppp2r3a, Ppp2r3b
* Danio rerio (zebrafish): ppp2r3c, ppp2r3a, ppp2r3b
* Oryza sativa japonica (Japanese rice): 4328580, 4337821, 4348893

## Cross-references
* GO: 0008601

## References
* Lechward K et al. Protein phosphatase 2A: variety of forms and diversity of functions. Acta Biochim Pol 48:921-33 (2001)
* Sontag E. Protein phosphatase 2A: the Trojan Horse of cellular signaling. Cell Signal 13:7-16 (2001) doi:10.1016/S0898-6568(00)00123-6
* Hendrix P et al. Structure and expression of a 72-kDa regulatory subunit of protein phosphatase 2A. Evidence for different size forms produced by alternative splicing. J Biol Chem 268:15267-76 (1993) PMID:8392071
